Organism: Homo sapiens
Source: CORUM
Cell line: HEK 293 cells
Purification: coimmunoprecipitation
Reference: PMID 12756300

Subunits (2):
- BRCA2 (BRCA2 DNA repair associated): Breast cancer type 2 susceptibility protein
- AR (androgen receptor): Androgen receptor

Complex: AR-BRCA2 complex
BRCA2 synergizes with the nuclear receptor coactivator NCOA2 (GRIP1) to enhance transcriptional activation by androgen receptor (AR). BRCA2 not only associates with AR and NCOA2 but also cooperates with both the histone acetyltransferase KAT2B (P/CAF) and BRCA1 to enhance AR- and NCOA2-mediated transactivation. In the article, the existence of a trimeric complex was functionally but not physically shown.
Functions: nucleus; response to testosterone; positive regulation of programmed cell death; positive regulation of DNA-templated transcription; cellular response to steroid hormone stimulus
Drugs: Using luciferase gene reporter gene experiments in HEK293 cells, it was shown that (the non-FDA approved drug) dihydrotestosterone (DHT) increases the transactivation activity of the AR-BRCA2 complex (PMID: 12756300).
